homomethionine,[NADPH---hemoprotein reductase]:oxygen oxidoreductase
KEGG reaction R08665

Equation:
Homomethionine + 2 [Reduced NADPH---hemoprotein reductase] + 2 Oxygen <=> 4-Methylthiobutanaldoxime + 2 [Oxidized NADPH---hemoprotein reductase] + CO2 + 3 H2O

Compounds:
- H2O (C00001, H2O)
- Oxygen (C00007, O2)
- CO2 (C00011, CO2)
- [Reduced NADPH---hemoprotein reductase] (C03024)
- [Oxidized NADPH---hemoprotein reductase] (C03161)
- Homomethionine (C17213, C6H13NO2S)
- 4-Methylthiobutanaldoxime (C17241, C5H11NOS)

Substrate-product pairs:
- Homomethionine / 4-Methylthiobutanaldoxime (RC02295)

Pathways:
- Glucosinolate biosynthesis (map00966)
- Biosynthesis of secondary metabolites (map01110)
- 2-Oxocarboxylic acid metabolism (map01210)

Enzymes:
- homomethionine N-monooxygenase (EC 1.14.14.42)

Orthologs:
- homomethionine N-monooxygenase (CYP79F1, K12154): Arabidopsis CYP79F1

Comment:
- multi-step reaction (similar to R10671, R00730+R04460+R07190)
